Serine Biosynthesis and Metabolism (SMP0000829, PW000809)

Organism: Escherichia coli
Category: Metabolite Pathway / Metabolic

Summary
Serine biosynthesis is a major metabolic pathway in E. coli. Its end product, serine, is not only used in protein synthesis, but also as a precursor for the biosynthesis of glycine, cysteine, tryptophan, and phospholipids. In addition, it directly or indirectly serves as a source of one-carbon units for the biosynthesis of various compounds. The biosynthesis of serine starts with 3-phosphoglyceric acid being metabolized by a NAD driven D-3-phosphoglycerate dehydrogenase / α-ketoglutarate reductase resulting in the release of a NADH, a hydrogen ion and a phosphohydroxypyruvic acid. The latter compound then interacts with an L-glutamic acid through a 3-phosphoserine aminotransferase / phosphohydroxythreonine aminotransferase resulting in oxoglutaric acid and DL-D-phosphoserine. The DL-D-phosphoserine can also be imported into the cytoplasm through a phosphonate ABC transporter. The DL-D-phosphoserine is dephosphorylated by interacting with a water molecule through a phosphoserine phosphatase resulting in the release of a phosphate and an L-serine L-serine is then metabolized by being dehydrated through either a L-serine dehydratase 2 or a L-serine dehydratase 1 resulting in the release of a water molecule, a hydrogen ion and a 2-aminoacrylic acid. The latter compound is an isomer of a 2-iminopropanoate which reacts spontaneously with a water molecule and a hydrogen ion resulting in the release of Ammonium and pyruvic acid. Pyruvic acid then interacts with a coenzyme A through a NAD driven pyruvate dehydrogenase complex resulting in the release of a NADH, a carbon dioxide and an acetyl-CoA.

Steps
1. 3-Phosphoglyceric acid + NAD => NADH + Hydrogen Ion + Phosphohydroxypyruvic acid; enzyme: D-3-phosphoglycerate dehydrogenase / α-ketoglutarate reductase (serA); EC 1.1.1.95
2. L-Glutamic acid + Phosphohydroxypyruvic acid => Oxoglutaric acid + DL-O-Phosphoserine; enzyme: 3-phosphoserine aminotransferase / phosphohydroxythreonine aminotransferase (serC); EC 2.6.1.52
3. Adenosine triphosphate [Cytosol] + Water [Cytosol] + DL-O-Phosphoserine [Periplasmic Space] => Hydrogen Ion [Cytosol] + Phosphate [Cytosol] + Adenosine diphosphate [Cytosol] + DL-O-Phosphoserine [Cytosol]; enzyme: phosphonate ABC transporter (phnE, phnC, phnD) in Inner Membrane
4. DL-O-Phosphoserine + Water => Phosphate + L-Serine; enzyme: Phosphoserine phosphatase (serB); EC 3.1.3.3; in Cytosol
5. Transport: Hydrogen Ion [Periplasmic Space] + L-Serine [Periplasmic Space] => Hydrogen Ion [Cytosol] + L-Serine [Cytosol]; transporter: Threonine/serine transporter tdcC (tdcC)
6. Transport: Hydrogen Ion [Periplasmic Space] + L-Serine [Periplasmic Space] => Hydrogen Ion [Cytosol] + L-Serine [Cytosol]; transporter: Serine transporter (sdaC)
7. L-Serine => Hydrogen Ion + Water + 2-Aminoacrylic acid; enzyme: L-serine dehydratase 1 (sdaA); EC 4.3.1.17; in Cytosol
8. 2-Aminoacrylic acid => 2-iminopropanoate; spontaneous
9. Water + 2-iminopropanoate + Hydrogen Ion => Ammonium + Pyruvic acid; spontaneous
10. Coenzyme A + Pyruvic acid + NAD => NADH + Carbon dioxide + Acetyl-CoA; enzyme: Pyruvate dehydrogenase complex; EC 1.2.4.1
11. L-Serine => Hydrogen Ion + Water + 2-Aminoacrylic acid; enzyme: L-serine dehydratase 2 (sdaB); EC 4.3.1.17; in Cytosol

Linked pathways
Glycolysis and Pyruvate Dehydrogenase (SMP0000807) via 3-Phosphoglyceric acid; TCA Cycle (SMP0000802) via Acetyl-CoA

Proteins
L-serine dehydratase 1 (sdaA, P16095); Phosphonates-binding periplasmic protein (phnD, P16682); L-serine dehydratase 2 (sdaB, P30744); D-3-phosphoglycerate dehydrogenase (serA, P0A9T0); Phosphoserine phosphatase (serB, P0AGB0); Serine transporter (sdaC, P0AAD6); Threonine/serine transporter tdcC (tdcC, B1XGT1); Phosphoserine aminotransferase (serC, P23721); Phosphonates import ATP-binding protein PhnC (phnC, P16677); Putative phosphonates transport system permease protein phnE (phnE, P16683)

Metabolites
2-Aminoacrylic acid; 2-iminopropanoate; 3-Phosphoglyceric acid; Acetyl-CoA; Adenosine diphosphate; Adenosine triphosphate; Ammonium; Carbon dioxide; Coenzyme A; DL-O-Phosphoserine; Hydrogen Ion; L-Glutamic acid; L-Serine; NAD; NADH; Oxoglutaric acid; Phosphate; Phosphohydroxypyruvic acid; Pyruvic acid; Water

References
PMID 4882014, PMID 23417802, PMID 3017965, PMID 9278503, PMID 16738553, PMID 3518706, PMID 8706854, PMID 8905232, PMID 2997734, PMID 7610040, PMID 18245285, PMID 8026499, PMID 8385012, PMID 2504697, PMID 8436113, PMID 9097040, PMID 2129526, PMID 8566797